The G12/13 signaling pathway
Expansion of signal transduction by G proteins The second 15 years or so: From 3 to 16 α subunits plus βγ dimers. Lutz Birnbaumer. Biochim Biophys Acta. ;1768(4):772-793. PMC1993906, F13

The G12/13 signaling pathway. Rho-GEF activities involve their DHPH domains. DH, Dbl-domain; PH, PH domain; BM, Btk domain; Y, Tyrpsine; pY, phosphotyrosine. G12α and Gβγ are shown as activators of the Tec kinases Tec and Btk. The interaction has been shown to involve the PHBM domain of the Tec kinase (Tsukada et al., 1994 []; Langhans-Rajasekaran et al., 1995 []; Jiang et al., 1998 []).

Text mining of the figure suggests these Homo sapiens genes: BTK, TEC
